Thoc5 (MGI:MGI:1351333)
GO-CAM causal activity model. Organism: Mus musculus.

Annotated activities:
- Thoc5 has mRNA binding [mutant phenotype: PMID 24315442]
- Thoc5 acts causally upstream of or within cell morphogenesis [mutant phenotype: PMID 24315442]
- Thoc5 acts causally upstream of or within negative regulation of macrophage differentiation [direct assay: PMID 10597251]
- Thoc5 acts causally upstream of or within stem cell division [mutant phenotype: PMID 24315442]
- Thoc5 acts causally upstream of or within blastocyst development [mutant phenotype: PMID 24315442]
- Thoc5 acts causally upstream of or within regulation of stem cell division [mutant phenotype: PMID 24315442]
- Thoc5 acts causally upstream of or within regulation of mRNA export from nucleus [mutant phenotype: PMID 24315442]
- Thoc5 acts causally upstream of or within regulation of gene expression [mutant phenotype: PMID 24315442]
- Thoc5 has protein binding; input Csf1r [physical interaction: PMID 10597251]
- Thoc5 has protein binding; input Thoc2 [physical interaction: PMID 24315442]
Other statements:
- Thoc5 (located in nucleus) [direct assay: PMID 24315442]